P. gingivalis alpha-D-mannosyl-[allosaminyl]-phosphoglycerol-lipid A (penta-acylated) (cpd46219) in ModelSEED biochemistry

formula C124H224N3O52P3, charge -6, mass 2682.044; SMILES CCCCCCCCCCCCCCCC(=O)O[C@H](CCCCCCCCCCCC(C)C)CC(=O)N[C@H]1[C@H](OC[C@H]2O[C@H](OP(=O)([O-])[O-])[C@H](NC(=O)C[C@H](O)CCCCCCCCCCCC(C)C)[C@@H](OC(=O)C[C@H](O)CCCCCCCCCCCCC)[C@@H]2O)O[C@H](CO[C@]2(C(=O)[O-])C[C@@H](O[C@]3(C(=O)[O-])C[C@@H](O)[C@@H](O)[C@@H]([C@H](O)CO)O3)[C@@H](OP(=O)([O-])OC[C@H](CO[C@H]3O[C@H](CO)[C@@H](O)[C@@H](O)[C@H]3[NH3+])O[C@H]3O[C@H](CO)[C@@H](O)[C@H](O)[C@@H]3O)[C@@H]([C@H](O)CO)O2)[C@@H](OP(=O)([O-])[O-])[C@@H]1OC(=O)C[C@H](O)CCCCCCCCCC(C)C; InChIKey RAJCHCSOMXQUMS-SXUVVIGJSA-H

MetaCyc CPD-24255

Formed in:
- GDP-mannose + P. gingivalis allosaminyl-phosphoglycerol-lipid A (penta-acylated) <=> GDP + H+ + P. gingivalis alpha-D-mannosyl-[allosaminyl]-phosphoglycerol-lipid A (penta-acylated) (rxn60428)
Consumed in:
- 3 GDP-mannose + P. gingivalis alpha-D-mannosyl-[allosaminyl]-phosphoglycerol-lipid A (penta-acylated) <=> 3 GDP + 3 H+ + P. gingivalis (alpha-D-mannosyl)4-[allosaminyl]-phosphoglycerol-lipid A (penta-acylated) (rxn60588)